Reaction: CO2 (MNXM13) + O-(S-3-oxodecanoylpantetheine-4'-phosphoryl)-L-serine residue (MNXM728593) + a soluble [acyl-carrier protein] (MNXM740695) = H(+) (MNXM1) + O-(S-octanoylpantetheine-4'-phosphoryl)-L-serine residue (MNXM728539) + a malonyl-[acp] (MNXM731939)
Mass and charge balanced.

The same reaction in each source database:
- MetaCyc: an octanoyl-[acp] + a malonyl-[acp] + H+ => a 3-oxodecanoyl-[acp] + CO2 + a soluble [acyl-carrier protein]

Names: 3-oxo-decanoyl-[acyl-carrier protein] synthase; beta-ketoacyl-[acyl-carrier-protein] synthase II; beta-ketoacyl-[acyl-carrier-protein] synthase I
EC numbers: 2.3.1.179 (beta-ketoacyl-[acyl-carrier-protein] synthase II); 2.3.1.41 (beta-ketoacyl-[acyl-carrier-protein] synthase I)
Source identifiers: MetaCyc RXN-9527
MetaNetX MNXR149071
